Organism: Homo sapiens
EC: 2.4.1.17

Function:
UDPGTs are of major importance in the conjugation and subsequent elimination of potentially toxic xenobiotics and endogenous compounds. This isozyme has glucuronidating capacity with steroid substrates such as 5-beta-androstane 3-alpha,17-beta-diol, estradiol, ADT, eugenol and bile acids. Only isoform 1 seems to be active.

Enzyme or complex: UDP-glucuronosyltransferase 2B28 (UGT2B28, UniProt Q9BY64)